# Sulfatide
KEGG glycan G11122
Also called: Galactosylceramide sulfate; SM4s; (Gal)1 (S)1 (Cer)1

Properties:
Mass: 242.2 (Cer)
Composition: (Gal)1 (S)1 (Cer)1

Networks:
Sphingolipid degradation (nt06014)
Lysosome (nt06551)

Classification:
Lipids > SP  Sphingolipids > SP06 Acidic glycosphingolipids > SP0602 Sulfoglycosphingolipids (sulfatides)

Comment:
Same as: C06125

Cross-references:
CCSD
GlyTouCan: G72548RZ
JCGGDB: JCGG-STR001855
GlycoEpitope: EP0120 EP0312

References:
Alon R et al. Glycolipid ligands for selectins support leukocyte tethering and rolling under physiologic flow conditions. J Immunol 154:5356-66 (1995) PMID:7537307
Ideo H et al. Galectin-4 binds to sulfated glycosphingolipids and carcinoembryonic antigen in patches on the cell surface of human colon adenocarcinoma cells. J Biol Chem 280:4730-7 (2005) PMID:15546874
